iNF517: Alternate Carbon Metabolism
Organism: Lactococcus lactis subsp. cremoris MG1363
6 reactions and 11 genes.

- Arbutin 6-phosphate + H2O => D-Glucose 6-phosphate + Hydroquinone in the cytosol. Arbutin 6-phosphate glucohydrolase (EC 3.2.1.86), encoded by LLMG_RS02245 or LLMG_RS07345. MetaNetX MNXR95165.
- Dihydroxyacetone + Phosphoenolpyruvate => Dihydroxyacetone phosphate + Pyruvate in the cytosol. Dihydroxyacetone phosphotransferase (EC 2.7.1.121), encoded by (LLMG_RS01335 and LLMG_RS01350) and LLMG_RS01355 and LLMG_RS00670 and LLMG_RS00675. Rhea 18383, 18382; KEGG R01012; MetaNetX MNXR97364.
- 2-Deoxy-D-ribose 5-phosphate => Acetaldehyde + Glyceraldehyde 3-phosphate in the cytosol. Deoxyribose-phosphate aldolase (EC 4.1.2.4), encoded by LLMG_RS05390. Rhea 12823, 12822; KEGG R01066; MetaNetX MNXR97787.
- H2O + Lactose => D-Galactose + D-Glucose in the cytosol. B-galactosidase (EC 3.2.1.23, 3.2.1.108), encoded by LLMG_RS07350. Rhea 10077, 10078; KEGG R06114, R01100; MetaNetX MNXR101000.
- D-Mannitol 1-phosphate + NAD+ <=> D-Fructose 6-phosphate + H+ + NADH in the cytosol. Mannitol-1-phosphate 5-dehydrogenase (EC 1.1.1.17), encoded by LLMG_RS00155. Rhea 19664, 19663; KEGG R02703; MetaNetX MNXR101311.
- ATP + D-Ribose => ADP + H+ + Alpha-D-Ribose 5-phosphate in the cytosol. Ribokinase (EC 2.7.1.15), encoded by LLMG_RS04050. MetaNetX MNXR103431.

Genes: LLMG_RS02245, LLMG_RS07345, LLMG_RS01335, LLMG_RS01350, LLMG_RS01355, LLMG_RS00670, LLMG_RS00675, LLMG_RS05390, LLMG_RS07350, LLMG_RS00155, LLMG_RS04050